Piece #3: Post-MOMP regulation of cell death
Putting the pieces together: How is the mitochondrial pathway of apoptosis regulated in cancer and chemotherapy?. Rana Elkholi, et al. Cancer Metab. 2014;2:16-16. PMC4304082, F3

Piece #3: Post-MOMP regulation of cell death. Pro-apoptotic proteins within the mitochondrial inter-membrane space (e.g., cytochrome c, SMAC, and Omi) are released after MOMP and directly regulate the activation of caspases and commitment to apoptosis. Details are provided in the text.
